envZ
Escherichia coli, iPTMnet

Note: the organism is that of the substrates

Substrates (phosphorylation sites) (1):
- envZ (sensor histidine kinase EnvZ): H243 (UniProt); PMID 8132603
